RHEA:63860: fatty acid alpha-dioxygenase

Enzyme classification: EC 1.13.11.92, fatty acid alpha-dioxygenase
Equation: (9Z,12Z)-octadecadienoate + O2 = (2R,9Z,12Z)-2-hydroperoxyoctadecadienoate
Left side:
- (9Z,12Z)-octadecadienoate [linoleate]: CHEBI:30245; formula C18H31O2, charge -1; SMILES CCCCC/C=C\C/C=C\CCCCCCCC(=O)[O-]
- O2 [dioxygen]: CHEBI:15379; formula O2, charge 0; SMILES O=O
Right side:
- (2R,9Z,12Z)-2-hydroperoxyoctadecadienoate: CHEBI:149618; formula C18H31O4, charge -1; SMILES CCCCC/C=C\C/C=C\CCCCCC[C@@H](OO)C(=O)[O-]
Reaction SMILES (left to right): CCCCC/C=C\C/C=C\CCCCCCCC(=O)[O-].O=O>>CCCCC/C=C\C/C=C\CCCCCC[C@@H](OO)C(=O)[O-]
Status: approved, chemically balanced.
Gene Ontology function: GO:0102672 fatty acid alpha-dioxygenase activity
Specific form of: a 1,2-saturated fatty acid + O2 = a (2R)-2-hydroperoxy fatty acid (RHEA:63508)

Enzymes curated in Swiss-Prot (3 proteins, 3 organisms):
- Arabidopsis thaliana (Mouse-ear cress): DOX1, Alpha-dioxygenase 1 (Q9SGH6; physiological direction left-to-right; experimental; PMID:10455113)
- Nicotiana tabacum (Common tobacco): PIOX, Alpha-dioxygenase PIOX (A0A1S3ZX38; physiological direction left-to-right; experimental; PMID:9724698)
- Oryza sativa subsp. japonica (Rice): PIOX, Alpha-dioxygenase PIOX (Q2QRV3; physiological direction left-to-right; experimental; PMID:11909851, PMID:18596034)

Literature: PMID:10455113, PMID:11909851
